# C2b-C2b:*-*:C2b+C2b-C2b+C2b; C2b-C2b:*-*:C2b+C2c-C2b+C2c
KEGG reaction class RC00650 (atom-type changes at the reaction centre, the different atoms and the matched atoms)

Substrate-product pairs
* Retinal / 11-cis-Retinal
* Retinol / 11-cis-Retinol
* Rhodopsin / Bathorhodopsin
* all-trans-Dehydroretinal / 11-cis-Dehydroretinal

Reactions
* Retinal <=> 11-cis-Retinal (R02126)
* Retinol <=> 11-cis-Retinol (R02369)
* Rhodopsin + hn <=> Bathorhodopsin (R02905)
* all-trans-Dehydroretinal <=> 11-cis-Dehydroretinal (R05043)

Pathways
* Retinol metabolism (rn00830)
* Metabolic pathways (rn01100)
